# Cervical cancer
Organism: Homo sapiens
Source: CPAD, cancer

Members (31):
ATF3, CD38, CDKN1B, FOSL1, GRN, IL17A, KPNB1, LGR5, MAFIP, MTDH, NR1H4, PIN1, PIWIL2, PKM, POU5F1, PSMA7, RAP2B, SASH1, SFRP1, SFRP2, SH3BP1, SNAI2, SOX14, SOX2, SPAG5, SRXN1, TACSTD2, TGFB1, TLR4, TRIM29, WASL